Drug: Olive oil (JP19/NF)
KEGG drug D03311

## Properties
* Source: Olea europaea

## Efficacy
* Pharmaceutic aid (ointment base, oleaginous)

## Classification
* Therapeutic category of drugs in Japan > 7  Agents not mainly for therapeutic purpose > 71  Dispensing medicines > 712  Ointment bases > 7121  Oil bases
* Classification of Japanese OTC drugs > Agents for integumentary system > 61 Other agents for integumentary system
* Risk category of Japanese OTC drugs > Third-class OTC drugs > Crude drugs > Olive oil
* Crude drugs > Dicot plants: asterids > Oleaceae (olive family)
* Drugs listed in the Japanese Pharmacopoeia > Crude drugs

## Comment
* Olea europaea (Oleaceae) fruit
* Obtained by expression
* Therapeutic category: 7121
* Product: D03311<JP>
* Product (mixture): D04798<JP>

## Cross-references
* CAS: 8001-25-0
* PubChem: 17397462
* J-GLOBAL: J2.509.262G
